Reaction: Phosphatidylinositol(18:2(9Z,12Z)/20:5(5Z,8Z,11Z,14Z,17Z)) (MNXM1093619) + ATP (MNXM3) = 1-Phosphatidyl-1D-myo-inositol 4-phosphate(18:2(9Z,12Z)/20:5(5Z,8Z,11Z,14Z,17Z)) (MNXM1093675) + ADP (MNXM40333)
Not balanced or not checked.
Compounds:
- Phosphatidylinositol(18:2(9Z,12Z)/20:5(5Z,8Z,11Z,14Z,17Z)) (MNXM1093619; biggM:pail182n6205n3)
- ATP (MNXM3; chebi:30616), C10H12N5O13P3, charge -4, SMILES NC1=NC=NC2=C1N=CN2[C@@H]1O[C@H](COP(=O)([O-])OP(=O)([O-])OP(=O)([O-])[O-])[C@@H](O)[C@H]1O
- 1-Phosphatidyl-1D-myo-inositol 4-phosphate(18:2(9Z,12Z)/20:5(5Z,8Z,11Z,14Z,17Z)) (MNXM1093675; biggM:pail4p182n6205n3)
- ADP (MNXM40333; chebi:456216), C10H12N5O10P2, charge -3, SMILES NC1=NC=NC2=C1N=CN2[C@@H]1O[C@H](COP(=O)([O-])OP(=O)([O-])[O-])[C@@H](O)[C@H]1O

The same reaction in each source database:
- BiGG: ADP C10H12N5O10P2 + H+ + 1-Phosphatidyl-1D-myo-inositol 4-phosphate(18:2(9Z,12Z)/20:5(5Z,8Z,11Z,14Z,17Z)) = ATP C10H12N5O13P3 + Phosphatidylinositol(18:2(9Z,12Z)/20:5(5Z,8Z,11Z,14Z,17Z))

Names: Phosphatidylinositol 4-kinase (18:2(9Z,12Z)/20:5(5Z,8Z,11Z,14Z,17Z))

Source identifiers: BiGG PIP4K_LNA_EPA_c
MetaNetX MNXR160793
